YY1AP1: pathway-derived functional interactions
Reactome functional interaction network. Organism: Homo sapiens.

- YY1AP1 is acted on by [expression control] CEBPB.